mir183 (ZFIN:ZDB-MIRNAG-041217-7)
GO-CAM causal activity model. Organism: Danio rerio.

Annotated activities:
- dre-mir-183 has no recorded molecular function [GO_REF:0000015]
- dre-mir-183 acts causally upstream of or within inner ear sensory epithelium regeneration [PMID 29214789]
- dre-mir-183 acts causally upstream of or within miRNA-mediated post-transcriptional gene silencing [PMID 12554860]
- dre-mir-183 acts causally upstream of or within circadian regulation of gene expression [PMID 24423866]
Other statements:
- dre-mir-183 has no recorded location [GO_REF:0000015]